Degradation of plastics into microplastics and their entry into the human body
Mitigating microplastic-induced organ Damage: Mechanistic insights from the microplastic-macrophage axes. Yinxing Cui, et al. Redox Biol. 2025 Jul;84(NA). PMC12150179, F1

Degradation of plastics into microplastics and their entry into the human body. Common plastic polymers, including polypropylene, polystyrene, polyethylene terephthalate, polyvinyl chloride, polyethylene, and polyurethane, degrade into microplastics. These microplastics are widely dispersed in the environment, including air, water, and soil. The primary pathways for their entry into the human body include ingestion through the gastrointestinal tract, inhalation through the lungs, and skin contact
